MLLT6: innate immunity interactions
Curated in InnateDB. Organism: Homo sapiens.

MLLT6 interacts with APP (physical association). protein array, PMID 21832049
MLLT6 interacts with CEBPE (physical association). two hybrid, PMID 15588942
MLLT6 interacts with ELAVL1 (physical association; MLLT6 rna). anti bait coimmunoprecipitation, epithelial cell, cervical cancer cell line, PMID 19322201
MLLT6 physically associates with MLLT6 (physical association). protein array, PMID 20098747